Organism: Homo sapiens

Receptors in cell-cell communication lists:
- F2R (Proteinase-activated receptor 1): listed by CellChatDB (via LIANA), CellChatDB v2, NicheNet v1, NicheNet v2, OmniPath ligrecextra; PARs signalling; secreted signaling; KEGG: hsa04080; stimulation; PMID 10978167
- F2RL1 (Proteinase-activated receptor 2): listed by CellChatDB (via LIANA), CellChatDB v2, NicheNet v1, NicheNet v2, OmniPath ligrecextra; PARs signalling; secreted signaling; KEGG: hsa04080; predicted; inhibition; PMID 10978167
- F2RL2 (Proteinase-activated receptor 3): listed by CellChatDB (via LIANA), CellChatDB v2, NicheNet v1, NicheNet v2, OmniPath ligrecextra; PARs signalling; secreted signaling; KEGG: hsa04080; predicted; stimulation; PMID 11307827
- F2RL3 (Proteinase-activated receptor 4): listed by CellChatDB (via LIANA), CellChatDB v2, CellPhoneDB v5, OmniPath ligrecextra, Pavlicev 2017; PARs signalling; secreted signaling; KEGG: hsa04080; Signaling by Cathepsin; ligand-receptor; stimulation
- FPR1 (N-formyl peptide receptor 1): listed by CellChatDB v2, CellPhoneDB v5, ConnectomeDB2025, OmniPath ligrecextra, Pavlicev 2017; [this ligand] signalling; secreted signaling; Signaling by Cathepsin; ligand-receptor; PMID 26516201, 15210802
- PARD3 (Partitioning defective 3 homolog): listed by CellChatDB (via LIANA), CellChatDB v2, OmniPath ligrecextra; PARs signalling; secreted signaling; KEGG: hsa04080; stimulation
- CXCR4 (C-X-C chemokine receptor type 4): listed by NicheNet v1; predicted
- GP1BA (Platelet glycoprotein Ib alpha chain): listed by NicheNet v1; predicted
- LRP1 (Prolow-density lipoprotein receptor-related protein 1): listed by NicheNet v1; predicted
- SDC1 (Syndecan-1): listed by NicheNet v1; predicted
- SELPLG (P-selectin glycoprotein ligand 1): listed by NicheNet v1; predicted
- VCAM1 (Vascular cell adhesion protein 1): listed by NicheNet v1; predicted

Ligand: CTSG
Protein name: Cathepsin G